Relations of Homo sapiens N-phosphocreatinate(2-) in Recon X, through Pathway Commons
The pairs below are inferred automatically from reactions and complexes. Any citations are for those, not for the pair itself.

N-phosphocreatinate(2-) is produced from creatine [PMID 1917943, 2883200, 2914937, 3034271].
N-phosphocreatinate(2-) is used to produce ATP(4-) [PMID 1917943, 2883200, 2914937, 3034271]; creatine [PMID 1917943, 2883200, 2914937, 3034271]; creatinine [PMID 3997888, 20238607].
N-phosphocreatinate(2-) reacts with ADP [PMID 1917943, 2883200, 2914937, 3034271].